Organism: Pseudomonas aeruginosa PAO1
Source: PAMDB

Proteins
1-phosphofructokinase (fruK, PA3561)

Metabolites
beta-D-fructofuranose+1-phosphate; ATP; H+; ADP; fructose+1,6-bisphosphate

Pathway: fructose degradation (PWY0-1314)